Pathway: malonyl-CoA biosynthesis
Organism: Oryza sativa subsp. japonica (Rice)

Class: Lipid metabolism

Sub-pathway: malonyl-CoA from acetyl-CoA
Step 1 of 1: Acetyl-CoA carboxylase 1, gene ACC1 (Os10g0363300), UniProt Q8S6N5, EC 6.4.1.2, 6.3.4.14
  hydrogencarbonate + acetyl-CoA + ATP = malonyl-CoA + ADP + phosphate + H(+) [RHEA:11308]
  N(6)-biotinyl-L-lysyl-[protein] + hydrogencarbonate + ATP = N(6)-carboxybiotinyl-L-lysyl-[protein] + ADP + phosphate + H(+) [RHEA:13501]
  Cofactors: Mg(2+), Mn(2+), biotin
  Location: Cytoplasm, cytosol
Step 1 of 1: Acetyl-CoA carboxylase 2, gene ACC2 (Os05g0295300), UniProt B9FK36, EC 6.4.1.2, 6.3.4.14
  hydrogencarbonate + acetyl-CoA + ATP = malonyl-CoA + ADP + phosphate + H(+) [RHEA:11308]
  N(6)-biotinyl-L-lysyl-[protein] + hydrogencarbonate + ATP = N(6)-carboxybiotinyl-L-lysyl-[protein] + ADP + phosphate + H(+) [RHEA:13501]
  Cofactors: biotin, Mg(2+), Mn(2+)
  Location: Cytoplasm, cytosol
